Fucose Biosynthesis in Helicobacter pylori 26695
Subsystem of iIT341, a genome-scale metabolic model of Helicobacter pylori 26695. It holds 6 reactions and 5 genes.

1. L-fuculose 1-phosphate aldolase (FCLPA), EC 4.1.2.17
   L-Fuculose 1-phosphate ⇌ Dihydroxyacetone phosphate + L-Lactaldehyde  (cytosol)
   Genes: HP0112
   Rhea 12934, 12936; KEGG R02262; MetaNetX MNXR99470

2. Mannose-1-phosphate guanylyltransferase (GDP) (MAN1PT2), EC 2.7.7.22
   GDP + H+ + D-Mannose 1-phosphate ⇌ GDP-D-mannose + Phosphate  (cytosol)
   Genes: HP0043
   Rhea 12906, 12908; KEGG R00883; MetaNetX MNXR101376

3. GDP-D-mannose dehydratase (GMAND), EC 4.2.1.47
   GDP-D-mannose → GDP-4-dehydro-6-deoxy-D-mannose + H2O  (cytosol)
   Genes: HP0044
   Rhea 23823, 23822; KEGG R00888; MetaNetX MNXR100377

4. GDP-L-fucose synthase (GFUCS), EC 1.1.1.271
   GDP-4-dehydro-6-deoxy-D-mannose + H+ + NADPH → GDP-L-fucose + NADP+  (cytosol)
   Genes: HP0045
   Rhea 18888, 18885; KEGG R05692; MetaNetX MNXR100108

5. Phosphomannomutase (PMANM), EC 5.4.2.8
   D-Mannose 1-phosphate ⇌ D-Mannose 6-phosphate  (cytosol)
   Genes: algC
   Rhea 11141, 11143; KEGG R01818; MetaNetX MNXR101729

6. Mannose-6-phosphate isomerase (MAN6PI), EC 5.3.1.8
   D-Mannose 6-phosphate ⇌ D-Fructose 6-phosphate  (cytosol)
   Genes: HP0043
   KEGG R01819; MetaNetX MNXR101382